MNXR135824: Fructose transport via PEP:Pyr PTS (f6p generating) (periplasm)

Reaction: beta-D-fructose 6-phosphate [side 1] + pyruvate [side 1] = D-fructose [side 2] + phosphoenolpyruvate [side 1]
Mass and charge balanced. Transport between compartments.
Compounds:
- beta-D-fructose 6-phosphate (MNXM1107898; chebi:57634), C6H11O9P, charge -2, SMILES O=P([O-])([O-])OC[C@H]1O[C@](O)(CO)[C@@H](O)[C@@H]1O
- pyruvate (MNXM23; chebi:15361), C3H3O3, charge -1, SMILES CC(=O)C(=O)[O-]
- D-fructose (MNXM1363862; chebi:37721), C6H12O6, charge 0, SMILES OC[C@H]1OC(O)(CO)[C@@H](O)[C@@H]1O
- phosphoenolpyruvate (MNXM73; chebi:58702), C3H2O6P, charge -3, SMILES C=C(OP(=O)([O-])[O-])C(=O)[O-]

The same reaction in each source database:
- ModelSEED rxn08535 (Fructose transport via PEP:Pyr PTS (f6p generating) (periplasm); FRUpts2pp; Fructose transport via PEP:Pyr PTS (f6p generating)): Phosphoenolpyruvate [inside] + D-Fructose [outside] = Pyruvate [inside] + D-fructose-6-phosphate [inside]
- ModelSEED rxn10175 (Fructose transport via PEP:Pyr PTS (f6p generating); FRUpts2): Phosphoenolpyruvate [inside] + D-Fructose [outside] = Pyruvate [inside] + D-fructose-6-phosphate [inside]
- ModelSEED rxn29066 (TRANS-RXN-158A.cp): Phosphoenolpyruvate [inside] + C10906 [outside] = Pyruvate [inside] + beta-D-Fructose 6-phosphate [inside]
